Organism: Mus musculus
Source: miRTarBase
Content: experimentally tested microRNA to target interactions; genes are those of the organism named

Weak evidence from HITS-CLIP, PMID 19536157 (1):
Grik3

Weak evidence from HITS-CLIP, PMID 21258322 (3):
Slc25a33, Elovl7, Itgb3

Weak evidence from HITS-CLIP, PMID 23142080 (28):
Acmsd, Ago1, B3galt5, B3gnt5, Ceacam1, Ctdspl2, Disp2, Drc5, Ednra, Efr3a, Fign, Fignl2, Gid4, Gnptg, Josd1, Ms4a15, Mtf1, Nbl1, Nol7, Nrsn1, Pomk, Rflnb, Rxrb, Sptbn1, Tapt1,
Trim9, Ubr3, Zfp516

Weak evidence from HITS-CLIP, PMID 23597149 (7):
- Mup10 (major urinary protein 10)
- Mup11 (major urinary protein 11)
- Clasp1 (CLIP associating protein 1)
- Mup17 (major urinary protein 17)
- Mup12 (major urinary protein 12)
- Mup14 (major urinary protein 14)
- Mup19 (major urinary protein 19)

Weak evidence from HITS-CLIP, PMID 25083871 (3):
Iws1, Sin3a, Ubap2l

microRNA: mmu-miR-677-5p
